Caption: Significance of femtoplankton entities in prebiotic evolution: a potential pathway to the cellular and viral world. Early stages of evolution leading to a procell are based on the hypothesis of a prebiotic peptide/RNA world developed in []. In these early stages biomimetic mineral–organic particles (BMOPs)/nanobes, as a potential support (inside or fixed outside) of prebiotic organic chemistry, could have paved the way for the formation of organic molecules. The evolution of a procell toward the first protocell can be achieved after encapsulation and compartmentalization of the primitive elements into fatty acid vesicles prior to evolution by unregulated and error-prone way division, depending on environmental conditions [,]. Complexification of biochemical (metabolic) and replicative systems, as well as membrane/cell walls, during the protocell stages has led to divisions that are more independent of environmental conditions [] and to the initiation of the cellular and viral world []. The emergence of Candidate Phyla Radiation/Diapherotrites Parvarchaeota Aenigmarchaeota Nanoarchaeota Nanohaloarchaeota (CPR/DPANN) from protocell or prokaryotic communities is adapted from [].
Paper: Femtoplankton: What’s New?. Jonathan Colombet, et al. Viruses. 2020 Aug;12(8):881. PMC7472349, F7
Pathway figure: Significance of femtoplankton entities in prebiotic evolution: a potential pathway to the cellular and viral world
